MNXR105275: Zeta-carotene desaturase(2)

Reaction: NADP(+) (MNXM5) + Lycopene (MNXM736242) + 2 H2O (WATER) = Neurosporene (MNXM727029) + O2 (MNXM735438) + NADPH (MNXM738702)
Not balanced or not checked.
Compounds:
- NADP(+) (MNXM5; chebi:58349), C21H25N7O17P3, charge -3, SMILES NC(=O)C1=CC=C[N+]([C@@H]2O[C@H](COP(=O)([O-])OP(=O)([O-])OC[C@H]3O[C@@H](N4C=NC5=C4N=CN=C5N)[C@H](OP(=O)([O-])[O-])[C@@H]3O)[C@@H](O)[C@H]2O)=C1
- Lycopene (MNXM736242; biggM:lycop)
- H2O (WATER; mnx:WATER), H2O, charge 0, SMILES [H]O[H]
- Neurosporene (MNXM727029; biggM:neuspn)
- O2 (MNXM735438; chebi:15379), O2, charge 0, SMILES O=O
- NADPH (MNXM738702; chebi:57783), C21H26N7O17P3, charge -4, SMILES NC(=O)C1=CN([C@@H]2O[C@H](COP(=O)([O-])OP(=O)([O-])OC[C@H]3O[C@@H](N4C=NC5=C4N=CN=C5N)[C@H](OP(=O)([O-])[O-])[C@@H]3O)[C@@H](O)[C@H]2O)C=CC1

The same reaction in each source database:
- BiGG ZCAROTDH2 (Zeta-carotene desaturase(2)): 2 H2O H2O + Nicotinamide adenine dinucleotide phosphate + Lycopene = H+ + Nicotinamide adenine dinucleotide phosphate - reduced + O2 O2 + Neurosporene
